S-adenosyl-L-methionine biosynthesis in Vibrio parahaemolyticus serotype O3:K6 (strain RIMD 2210633)

Class: Amino-acid biosynthesis

Sub-pathway: S-adenosyl-L-methionine from L-methionine
Step 1 of 1: S-adenosylmethionine synthase, gene metK (VP2606), UniProt Q87LK6, EC 2.5.1.6
  L-methionine + ATP + H2O = S-adenosyl-L-methionine + phosphate + diphosphate [RHEA:21080]
  Cofactors: Mg(2+), K(+)
  Location: Cytoplasm
  Evidence for the pathway: by sequence model
